DLGAP3 (Homo sapiens): relations recorded in Comparative Toxicogenomics Database
Gene-to-gene relations here were derived automatically, often by joining two papers through a shared chemical. They need not mean that one gene acts on the other.

DLGAP3 is affected by CGP 52608 [PMID 28238834]; N(alpha)-methyl-L-tryptophan [PMID 31054353]; aflatoxin B1 [PMID 22100608, 30157460]; benzo[a]pyrene [PMID 30157460]; butanal [PMID 26079696]; lead(0) [PMID 28903495]; pentanal [PMID 26079696]; valproic acid [PMID 29154799].
DLGAP3 is in a complex with RORA.